Candidate Homo sapiens genes, from OCR of the figure and alias matching: NLRP3, TLR2, TLR4, TNF, C3, MIR146A

Caption: Disease‐specific roles of sEVs in modulating neuroinflammation in (A) Alzheimer's Disease and (B) Parkinson's Disease. (A) In Alzheimer's disease (left panel), neuronal lysosomal dysfunction promotes the accumulation of amyloid‐β (Aβ) and phosphorylated tau and facilitates their incorporation into sEVs. Neuron‐derived sEVs containing Aβ, tau, and pro‐inflammatory microRNAs are internalized by microglia, resulting in activation of NF‐κB, MAPK, and NLRP3 inflammasome signaling pathways, leading to increased cytokine and complement (C1q, C3) release. Microglial‐derived sEVs subsequently propagate Aβ and tau pathology and induce astrocytic reactivity. Reactive astrocytes adopt an A1‐like phenotype and release complement‐enriched sEVs while exhibiting reduced metabolic support, ultimately driving synaptic loss, tau spread, and neuronal degeneration. (B) In Parkinson's disease (right panel), neuronal stress associated with mitochondrial dysfunction leads to increased accumulation of α‐synuclein oligomers and promotes the release of α‐synuclein–containing sEVs enriched with lipid components (e.g., gangliosides) and regulatory microRNAs. Following release, neuronal sEVs are taken up by microglia, where they activate Toll‐like receptor (TLR2/4) signaling, leading to NF‐κB activation, increased reactive oxygen species (ROS) production, and elevated pro‐inflammatory cytokine release (TNF‐α, IL‐1β). Activated microglia subsequently release secondary sEVs carrying inflammatory mediators and α‐synuclein, which are internalized by astrocytes. This uptake drives astrocytic polarization toward a neurotoxic A1‐like phenotype, characterized by increased expression of pro‐inflammatory microRNAs (e.g., miR‐21 and miR‐155), reduced miR‐124‐3p levels, impaired mitochondrial and metabolic support, and enhanced inflammatory signaling. Reactive astrocytes then release pathogenic sEVs that exacerbate synaptic dysfunction, facilitate α‐synuclein spread, and contribute to progressive neurodegeneration. Selected miRNAs are shown as representative examples of regulatory or pro‐inflammatory sEV cargo and are not intended to indicate disease‐ or cell‐type‐specific biomarkers. Their biological effects are context‐, dose‐, and stage‐dependent and may vary according to cellular origin and inflammatory state. This figure was created using Biorender.com
Paper: Small Extracellular Vesicles from Neural Cells: Physiological and Pathological Roles, and Potential in Neurodegenerative Therapy. Muhammad Waqas Salim, et al. Adv Healthc Mater. 2026 Apr 06;15(21). PMC13241478, F4
Pathway figure: Disease‐specific roles of sEVs in modulating neuroinflammation in (A) Alzheimer's Disease and (B) Parkinson's Disease
